One subsystem of OptFlux repository model iCM925, a genome-scale metabolic model of an organism that the file does not name: 18 reactions and 16 genes.

1. AAFH
   arab + 3 h2o -> 3 arab-L  (cytoplasm)
   Genes: Cbei_2360

2. ACNMCTDT
   acnmt + ctp + h <-> cmpacnmt + ppi  (cytoplasm)
   Genes: Cbei_4281

3. AMAPE
   Nactetyl6p + h2o <-> acgam6p + 2 h + lac-D  (cytoplasm)
   Genes: Cbei_1917

4. N-acetylglucosamine-6-phosphate deacetylase, EC 3.5.1.25
   acgam6p + h2o -> ac + gam6p  (cytoplasm)
   Genes: Cbei_4564

5. Glucosamine-6-phosphate deaminase, EC 3.5.99.6
   gam6p + h2o -> f6p + nh4  (cytoplasm)
   Genes: Cbei_4562

6. Phosphoglucosamine mutase, EC 5.4.2.10
   gam6p -> gam1p  (cytoplasm)
   Genes: Cbei_0210

7. Glucosamine-1-phosphate N-acetyltransferase, EC 2.3.1.157, 2.3.1.4
   accoa + gam1p -> acgam1p + coa + h  (cytoplasm)
   Genes: Cbei_0081

8. UDP-N-acetylglucosamine diphosphorylase, EC 2.7.7.23
   acgam1p + h + utp -> ppi + uacgam  (cytoplasm)
   Genes: Cbei_0081

9. UDP-N-acetylglucosamine 2-epimerase, EC 5.1.3.14
   uacgam <-> uacmam  (cytoplasm)
   Genes: Cbei_0410 or Cbei_4627

10. UDP-N-acetyl-D-glucosamine 2-epimerase (Hydrolysis), EC 3.2.1.183, 5.1.3.14, 5.1.3.7
   h2o + uacgam -> acmana + h + udp  (cytoplasm)
   Genes: Cbei_0410 or Cbei_4627

11. PPPAM
   acnam + pi <-> acmana + h2o + pep  (cytoplasm)
   Genes: Cbei_4278

12. N-Acetylneuraminate 9-phosphate pyruvate-lyase (pyruvate-phosphorylating), EC 2.5.1.57
   acmanap + h2o + pep <-> acnamp + pi  (cytoplasm)
   Genes: Cbei_4278

13. ANM9PS
   aman6p + h + h2o + pep <-> anm9p + pi  (cytoplasm)
   Genes: Cbei_4278

14. UDP N acetylglucosamine 4 epimerase, EC 5.1.3.2, 5.1.3.7
   uacgam <-> udpacgal  (cytoplasm)
   Genes: Cbei_4420

15. CMPSAS
   acnam + ctp <-> cmpacna + ppi  (cytoplasm)
   Genes: Cbei_4277 or Cbei_4281

16. GLYCNH
   chitin + h2o -> acgam  (cytoplasm)
   Genes: Cbei_2830

17. N-acetylglucosamine kinase, EC 2.7.1.59
   acgam + atp -> acgam6p + adp + h  (cytoplasm)
   Genes: Cbei_4536

18. TDMR
   gdprham + nadp <-> gdporham + 2 h + nadph  (cytoplasm)
   Genes: Cbei_2579 or Cbei_4752

Genes: Cbei_2360, Cbei_4536, Cbei_4278, Cbei_4281, Cbei_4564, Cbei_1917, Cbei_4277, Cbei_0081, Cbei_4562, Cbei_2830, Cbei_0210, Cbei_2579, Cbei_4752, Cbei_0410, Cbei_4627, Cbei_4420

Subsystem: Amino sugar and nucleotide sugar metabolism